Left side:
- 2-phenylethylamine [2-phenylethanaminium]: CHEBI:225237; formula C8H12N, charge 1; SMILES [NH3+]CCc1ccccc1
- A [hydrogen acceptor]: CHEBI:13193; formula R, charge 0; SMILES *
- H2O [water]: CHEBI:15377; formula H2O, charge 0; SMILES O
Right side:
- 2-phenylacetaldehyde [phenylacetaldehyde]: CHEBI:16424; formula C8H8O, charge 0; SMILES O=CCc1ccccc1
- AH2 [hydrogen donor]: CHEBI:17499; formula H2R, charge 0; SMILES [H]*[H]
- NH4(+) [ammonium]: CHEBI:28938; formula H4N, charge 1; SMILES [NH4+]
Reaction SMILES (left to right): [NH3+]CCC1=CC=CC=C1.*.[H]O[H]>>[H]C(=O)CC1=CC=CC=C1.[H]*[H].[H][N+]([H])([H])[H]
Status: approved, chemically balanced.

Literature: PMID:18177365

These participants make up RHEA:36723: 2-phenylethylamine + A + H2O = 2-phenylacetaldehyde + AH2 + NH4(+)
Cross-references: MetaCyc RXN-11510; KEGG R02612
Comment: Reaction catalyzed by quinohaemoprotein amine dehydrogenase.
